Complex: IL1R1-IL1RAP-IRAK1-MYD88-TOLLIP complex
Species: Homo sapiens
Database: CORUM
Description: After IL-1beta stimulation, the preformed TOLLIP-IRAK complex is recruited to the activated IL-1beta receptor (IL-1RAcP-IL-1R1) through association of Tollip with IL-1RAcP. Tollip may not only link IRAK to the IL-1 receptor but may also inhibit phosphorylation of IRAK to keep IRAK in an ‘off’ state before formation of an IL-1-induced complex with its activator MyD88.
Synonyms: IL-1 receptor type 1-IRAK-MYD88-TOLLIP complex; IL1R1-IL1RAP-IRAK1-MYD88-TOLLIP complex, IL-1-stimulated
Functions: defense response; immune response; cytokine-mediated signaling pathway; innate immune response; regulation of inflammatory response; positive regulation of NF-kappaB transcription factor activity; interleukin-1-mediated signaling pathway; response to interleukin-1
Disease: .
Cell line: HEK293T cells, IL-1beta stimulated
Purification: anti tag coimmunoprecipitation
Reference: PMID 10854325

Subunits (5):
- IL1R1 (interleukin 1 receptor type 1): Interleukin-1 receptor type 1
- IL1RAP (interleukin 1 receptor accessory protein): Interleukin-1 receptor accessory protein
- IRAK1 (interleukin 1 receptor associated kinase 1): Interleukin-1 receptor-associated kinase 1
- MYD88 (MYD88 innate immune signal transduction adaptor): Myeloid differentiation primary response protein MyD88
- TOLLIP (toll interacting protein): Toll-interacting protein
